NKX2-1 (NK2 homeobox 1)
Homo sapiens, CollecTRI2

Regulator class: DNA-binding transcription factor
Content: signed links from curated resources and from text mining of abstracts (ExTRI2); counts in brackets are statements of an increase or a decrease

Activated targets (97):
- TCF12 (transcription factor 12): ExTRI2; PMID 30217225
- DUSP6 (dual specificity phosphatase 6): ExTRI2 (4 up, 0 down); PMID 34689179
- CLDN18 (claudin 18): ExTRI2 (2 up, 0 down); PMID 11585919
- RET (ret proto-oncogene): ExTRI2, TRRUST, GEREDB (10 up, 2 down); PMID 19853745, 17640327, 18081917, 15548547, 21677782, 25267720
- ARG2 (arginase 2): ExTRI2; PMID 34748583
- GRM1 (glutamate metabotropic receptor 1): ExTRI2; PMID 17430891
- FOXG1 (forkhead box G1): ExTRI2; PMID 21425409
- ABCA3 (ATP binding cassette subfamily A member 3): ExTRI2, TFactS (2 up, 0 down); PMID 17890326, 16982851, 15985750
- CHAT (choline O-acetyltransferase): ExTRI2; PMID 36810877
- WNT7B (Wnt family member 7B): Pavlidis2021; PMID 11914369
- IKBKB (inhibitor of nuclear factor kappa B kinase subunit beta): ExTRI2 (3 up, 1 down); PMID 23784082, 25881545
- SOX17 (SRY-box transcription factor 17): ExTRI2; PMID 17347682
- SFTPB (surfactant protein B): ExTRI2, HTRI, TRRUST, GOA, SIGNOR, GEREDB, NTNU Curated, Pavlidis2021, DoRothEA_A (49 up, 6 down); PMID 10710519, 12161428, 18003659, 8065304, 11274148, 16960125, 20418387, 9006959 and 24 more
- PRDM13 (PR/SET domain 13): ExTRI2, Pavlidis2021 (3 up, 0 down); PMID 25546159
- HCRTR2 (hypocretin receptor 2): ExTRI2; PMID 24011076
- SELENBP1 (selenium binding protein 1): ExTRI2; PMID 30002193
- RGS4 (regulator of G protein signaling 4): ExTRI2; PMID 34748583
- SFTPD (surfactant protein D): ExTRI2, GOA, GEREDB (3 up, 0 down); PMID 15173172, 10915785
- PPP1R3C (protein phosphatase 1 regulatory subunit 3C): ExTRI2; PMID 11149600
- STAT3 (signal transducer and activator of transcription 3): ExTRI2; PMID 27224506
- PLAGL2 (PLAG1 like zinc finger 2): ExTRI2; PMID 17618602
- TG (thyroglobulin): ExTRI2, TFactS, GEREDB, NTNU Curated, Pavlidis2021 (27 up, 4 down); PMID 1448106, 16179407, 10499522, 10807057, 9845675, 15181011, 16507635, 21945616 and 23 more
- MUC1 (mucin 1, cell surface associated): ExTRI2; PMID 28039713
- CALCA (calcitonin related polypeptide alpha): ExTRI2, GEREDB (2 up, 0 down); PMID 17412341
- CCNB2 (cyclin B2): ExTRI2, Pavlidis2021; PMID 22242187
- PAX8 (paired box 8): Pavlidis2021; PMID 20470391
- HSPA2 (heat shock protein family A (Hsp70) member 2): ExTRI2 (2 up, 0 down); PMID 12040027, 18487360
- FOXE1 (forkhead box E1): ExTRI2; PMID 30652527, 16613988
- POMC (proopiomelanocortin): ExTRI2 (6 up, 0 down); PMID 30886014, 7207671
- CPAP (centrosome assembly and centriole elongation protein): ExTRI2; PMID 32803714
- SYP (synaptophysin): ExTRI2; PMID 29787820
- LHX8 (LIM homeobox 8): ExTRI2; PMID 30217225, 24157949
- SLIT2 (slit guidance ligand 2): ExTRI2; PMID 25904499, 12821380
- ASCL1 (achaete-scute family bHLH transcription factor 1): ExTRI2; PMID 29787820
- IRF2BPL (interferon regulatory factor 2 binding protein like): ExTRI2, NTNU Curated (3 up, 0 down); PMID 22209758
- TBX3 (T-box transcription factor 3): ExTRI2; PMID 8090570
- CEACAM6 (CEA cell adhesion molecule 6): ExTRI2; PMID 19329538
- E2F3 (E2F transcription factor 3): ExTRI2, Pavlidis2021; PMID 22242187
- SCGB3A2 (secretoglobin family 3A member 2): ExTRI2, NTNU Curated (8 up, 0 down); PMID 11682631, 18632661, 19418968, 15485815, 24514953, 20466451, 18535256, 22797898 and 1 more
- CCNB1 (cyclin B1): ExTRI2, Pavlidis2021; PMID 22242187
- LHX2 (LIM homeobox 2): ExTRI2; PMID 8090570
- HHEX (hematopoietically expressed homeobox): GEREDB; PMID 12655000
- CXCL8 (C-X-C motif chemokine ligand 8): ExTRI2; PMID 25873746
- FLT1 (fms related receptor tyrosine kinase 1): GEREDB; PMID 7997232
- CCND1 (cyclin D1): ExTRI2 (5 up, 0 down); PMID 28634225
- GLP1R (glucagon like peptide 1 receptor): ExTRI2; PMID 27908915
- BMP4 (bone morphogenetic protein 4): ExTRI2, GEREDB, Pavlidis2021 (5 up, 0 down); PMID 14960358, 33015064
- IGKV2D-26 (immunoglobulin kappa variable 2D-26): ExTRI2 (3 up, 0 down); PMID 21143907
- LEPR (leptin receptor): ExTRI2; PMID 25125486
- TSHR (thyroid stimulating hormone receptor): ExTRI2 (17 up, 2 down); PMID 8145764, 15929662, 7654187, 9242683, 9226206, 21637535, 32941925, 11508827 and 5 more
- TP53 (tumor protein p53): ExTRI2 (2 up, 0 down); PMID 25881545, 23995788
- SFTPA1 (surfactant protein A1): ExTRI2, HTRI, TRRUST, DoRothEA_A (19 up, 1 down); PMID 12040027, 11713256, 29950925, 10488087, 7896788, 10625644, 14633512, 17237283 and 6 more
- CTNNB1 (catenin beta 1): ExTRI2 (2 up, 0 down); PMID 30314701, 28039713
- RGS5 (regulator of G protein signaling 5): ExTRI2; PMID 34748583
- GATA6 (GATA binding protein 6): ExTRI2; PMID 10625644
- UCHL1 (ubiquitin C-terminal hydrolase L1): ExTRI2; PMID 23562608
- PIK3R3 (phosphoinositide-3-kinase regulatory subunit 3): ExTRI2; PMID 25371235
- CCL2 (C-C motif chemokine ligand 2): ExTRI2; PMID 29305861
- NES (nestin): ExTRI2, GEREDB (3 up, 0 down); PMID 18033672
- TPO (thyroid peroxidase): ExTRI2, TFactS, SIGNOR, Pavlidis2021 (18 up, 0 down); PMID 27347897, 16507635, 21637535, 24380675, 7592890, 9226206, 9570141, 8145764 and 7 more
- GFAP (glial fibrillary acidic protein): ExTRI2; PMID 28266561, 36804358
- TRIB1 (tribbles pseudokinase 1): ExTRI2; PMID 35289766
- FOXJ1 (forkhead box J1): ExTRI2 (3 up, 2 down); PMID 17347682, 33015064, 10330459
- WFDC2 (WAP four-disulfide core domain 2): ExTRI2; PMID 28039713
- INSR (insulin receptor): ExTRI2; PMID 25125486
- CEBPA (CCAAT enhancer binding protein alpha): ExTRI2, GEREDB; PMID 16467360
- FOXM1 (forkhead box M1): ExTRI2 (4 up, 0 down); PMID 25425970
- HTT (huntingtin): ExTRI2; PMID 30626701
- POU5F1 (POU class 5 homeobox 1): ExTRI2; PMID 33015064
- ROR1 (ROR family WNT receptor 1): ExTRI2 (2 up, 0 down); PMID 33370472, 26661061, 30894682, 33506575, 22439932
- NOTCH1 (notch receptor 1): ExTRI2; PMID 33015064
- PTTG1 (PTTG1 regulator of sister chromatid separation, securin): Pavlidis2021; PMID 22209758
- MTOR (mechanistic target of rapamycin kinase): ExTRI2; PMID 28598226
- NRP2 (neuropilin 2): ExTRI2, GEREDB, Pavlidis2021 (0 up, 2 down); PMID 18786357, 18786351
- SLC5A5 (solute carrier family 5 member 5): ExTRI2, TFactS (6 up, 0 down); PMID 37260320, 10365677, 11508827, 32941925, 25954249, 23360087
- BDNF (brain derived neurotrophic factor): ExTRI2 (2 up, 0 down); PMID 27003443
- TNFSF10 (TNF superfamily member 10): ExTRI2; PMID 32368398
- IL6 (interleukin 6): ExTRI2, GEREDB (3 up, 0 down); PMID 11820807, 25873746
- SFTPA2 (surfactant protein A2): ExTRI2, GEREDB; PMID 9468516, 33980985
- MUC16 (mucin 16, cell surface associated): ExTRI2; PMID 28039713
- MKI67 (marker of proliferation Ki-67): ExTRI2; PMID 33015064
- MET (MET proto-oncogene, receptor tyrosine kinase): ExTRI2, Pavlidis2021; PMID 22242187
- DLX1 (distal-less homeobox 1): ExTRI2; PMID 21425409
- ABI3 (ABI family member 3): ExTRI2; PMID 27036019
- IL1B (interleukin 1 beta): ExTRI2 (2 up, 0 down); PMID 25873746, 29305861
- OLIG2 (oligodendrocyte transcription factor 2): ExTRI2 (2 up, 0 down); PMID 21425409, 11171336
- DIO1 (iodothyronine deiodinase 1): ExTRI2; PMID 35289766
- MUC5AC (mucin 5AC, oligomeric mucus/gel-forming): ExTRI2; PMID 33015064
- GRP (gastrin releasing peptide): ExTRI2; PMID 29787820
- DIO2 (iodothyronine deiodinase 2): ExTRI2 (2 up, 0 down); PMID 11145743, 32941925
- HMOX1 (heme oxygenase 1): ExTRI2 (3 up, 0 down); PMID 29305861
- GH1 (growth hormone 1): ExTRI2, GEREDB; PMID 17706597, 8628271
- SFTPC (surfactant protein C): ExTRI2, TFactS, NTNU Curated (17 up, 0 down); PMID 18239190, 20553735, 11733512, 14645514, 17220277, 29538355, 19498055, 15576401 and 6 more
- SCGB1A1 (secretoglobin family 1A member 1): ExTRI2, TFactS (11 up, 2 down); PMID 12161423, 17347682, 17220277, 27496897, 33015064, 8628271, 8065304, 11682631 and 1 more
- LHX6 (LIM homeobox 6): ExTRI2 (4 up, 0 down); PMID 18339674, 21425409, 24157949, 33479483, 30217225
- DICER1 (dicer 1, ribonuclease III): ExTRI2; PMID 33176626
- CCL11 (C-C motif chemokine ligand 11): ExTRI2, GEREDB (2 up, 0 down); PMID 11820807

Repressed targets (37):
- HGF (hepatocyte growth factor): ExTRI2 (1 up, 1 down); PMID 12817761, 10873600
- OTP (orthopedia homeobox): ExTRI2; PMID 23904411
- CCL17 (C-C motif chemokine ligand 17): ExTRI2; PMID 21562130
- EFNB2 (ephrin B2): ExTRI2 (0 up, 3 down); PMID 35294885
- CORO1A (coronin 1A): ExTRI2; PMID 21364918
- TP63 (tumor protein p63): ExTRI2; PMID 17522155
- IHH (Indian hedgehog signaling molecule): ExTRI2; PMID 11493571
- NOTCH3 (notch receptor 3): ExTRI2 (2 up, 2 down); PMID 33015064
- MSX2 (msh homeobox 2): ExTRI2; PMID 12626758
- HOPX (HOP homeobox): ExTRI2 (1 up, 2 down); PMID 17417779, 16510470
- AGER (advanced glycosylation end-product specific receptor): ExTRI2, GEREDB (0 up, 2 down); PMID 18390831, 34466790
- SOX2 (SRY-box transcription factor 2): ExTRI2; PMID 17522155
- MIR200C (microRNA 200c): ExTRI2 (0 up, 3 down); PMID 25763778
- SFTA3 (surfactant associated 3): ExTRI2; PMID 28546511, 24939938
- PDGFRA (platelet derived growth factor receptor alpha): ExTRI2 (1 up, 1 down); PMID 11171336
- KEAP1 (kelch like ECH associated protein 1): ExTRI2; PMID 25878335
- LHX5 (LIM homeobox 5): ExTRI2; PMID 23904411
- IL13 (interleukin 13): ExTRI2; PMID 21562130
- NFE2L2 (NFE2 like bZIP transcription factor 2): ExTRI2; PMID 25878335
- STK11 (serine/threonine kinase 11): ExTRI2, TRRUST (1 up, 3 down); PMID 23995788, 24879590
- LRIG1 (leucine rich repeats and immunoglobulin like domains 1): ExTRI2 (0 up, 3 down); PMID 30314701
- MUC5B (mucin 5B, oligomeric mucus/gel-forming): ExTRI2, NTNU Curated (0 up, 2 down); PMID 21126317
- PTEN (phosphatase and tensin homolog): ExTRI2; PMID 28039713
- LEP (leptin): ExTRI2; PMID 26629410
- AVP (arginine vasopressin): ExTRI2; PMID 25685696
- EIF4EBP1 (eukaryotic translation initiation factor 4E binding protein 1): ExTRI2; PMID 29198077
- HMGA2 (high mobility group AT-hook 2): ExTRI2, NTNU Curated (1 up, 3 down); PMID 23625920, 29079814, 21471965, 23523371
- HNF4A (hepatocyte nuclear factor 4 alpha): ExTRI2; PMID 21348892
- TNC (tenascin C): ExTRI2; PMID 28652369
- MAPK1 (mitogen-activated protein kinase 1): ExTRI2 (1 up, 1 down); PMID 34689179
- TGFB2 (transforming growth factor beta 2): GEREDB; PMID 19293183
- SPDEF (SAM pointed domain containing ETS transcription factor): ExTRI2 (0 up, 2 down); PMID 21562130
- ABCB1 (ATP binding cassette subfamily B member 1): ExTRI2 (0 up, 2 down); PMID 23298945
- SHH (sonic hedgehog signaling molecule): ExTRI2 (2 up, 2 down); PMID 23444355, 21425409, 11171336, 11493571
- EGFR (epidermal growth factor receptor): ExTRI2 (1 up, 2 down); PMID 26556242, 32175155, 25489257
- SRGN (serglycin): ExTRI2 (0 up, 2 down); PMID 34524427
- HEY1 (hes related family bHLH transcription factor with YRPW motif 1): ExTRI2 (2 up, 2 down); PMID 33015064

Targets with no sign in the literature, given a positive sign by the database's default rules (39):
- ADCYAP1 (adenylate cyclase activating polypeptide 1): GEREDB; PMID 12122016, 17464199, 19285000
- AFP (alpha fetoprotein): TFactS
- AGRP (agouti related neuropeptide): ExTRI2; PMID 23276958
- BGLAP (bone gamma-carboxyglutamate protein): ExTRI2; PMID 12817761
- CD274 (CD274 molecule): ExTRI2; PMID 33980985, 32976705
- CHD2 (chromodomain helicase DNA binding protein 2): ExTRI2; PMID 29229852
- DLX2 (distal-less homeobox 2): ExTRI2; PMID 12902388
- DUOX2 (dual oxidase 2): ExTRI2; PMID 16613988
- ERBB4 (erb-b2 receptor tyrosine kinase 4): ExTRI2; PMID 26198867, 22910687
- GJA5 (gap junction protein alpha 5): TFactS
- GNRH1 (gonadotropin releasing hormone 1): ExTRI2; PMID 24051510
- HLA-A (major histocompatibility complex, class I, A): GEREDB; PMID 9653173, 10401666
- KRAS (KRas proto-oncogene, GTPase): ExTRI2; PMID 28474808
- LAMP3 (lysosome associated membrane protein 3): ExTRI2; PMID 33980985
- LMO3 (LIM domain only 3): ExTRI2, TRRUST; PMID 23322301, 33980985
- MDK (midkine): GEREDB; PMID 12761850
- MRTFB (myocardin related transcription factor B): ExTRI2; PMID 28474808
- MS4A6A (membrane spanning 4-domains A6A): ExTRI2; PMID 37429063
- MYB (MYB proto-oncogene, transcription factor): ExTRI2; PMID 30744585
- MYBPH (myosin binding protein H): ExTRI2; PMID 22085929, 33980985
- NFIB (nuclear factor I B): ExTRI2; PMID 30744585
- NGF (nerve growth factor): ExTRI2; PMID 4306085
- NGFR (nerve growth factor receptor): ExTRI2; PMID 4306085
- NKX2-5 (NK2 homeobox 5): ExTRI2; PMID 18579533
- NPY (neuropeptide Y): ExTRI2; PMID 23276958
- NTRK1 (neurotrophic receptor tyrosine kinase 1): ExTRI2; PMID 4306085
- NTRK2 (neurotrophic receptor tyrosine kinase 2): ExTRI2; PMID 4306085
- OCLN (occludin): ExTRI2; PMID 22761434
- PDPN (podoplanin): ExTRI2; PMID 10417821
- PDXP (pyridoxal phosphatase): ExTRI2; PMID 29229852
- PRL (prolactin): GEREDB; PMID 17706597
- RHOH (ras homolog family member H): ExTRI2; PMID 32941925
- SIX1 (SIX homeobox 1): ExTRI2; PMID 30744585
- SIX4 (SIX homeobox 4): ExTRI2; PMID 30744585
- SLC26A4 (solute carrier family 26 member 4): ExTRI2; PMID 16260629
- SP1 (Sp1 transcription factor): TRRUST; PMID 23995788
- SPARC (secreted protein acidic and cysteine rich): ExTRI2; PMID 20211691
- TTF1 (transcription termination factor 1): ExTRI2; PMID 26198867
- VEGFA (vascular endothelial growth factor A): ExTRI2; PMID 10208743
